MNXR167600: [trimethylamine--corrinoid protein] Co-methyltransferase

Reaction: Co(I)-[trimethylamine-specific corrinoid protein] + trimethylamine = methyl-Co(III)-[trimethylamine-specific corrinoid protein] + dimethylamine
Not balanced or not checked.
Compounds:
- Co(I)-[trimethylamine-specific corrinoid protein] (MNXM1090254; rheaG:11124)
- trimethylamine (MNXM1094294; chebi:58389), C3H10N, charge 1, SMILES C[NH+](C)C
- methyl-Co(III)-[trimethylamine-specific corrinoid protein] (MNXM1090255; rheaG:11126)
- dimethylamine (MNXM796; chebi:58040), C2H8N, charge 1, SMILES C[NH2+]C
EC numbers: 2.1.1.250 ([trimethylamine--corrinoid protein] Co-methyltransferase)

The same reaction in each source database:
- Rhea 39287: Co(I)-[trimethylamine-specific corrinoid protein] + trimethylamine + H(+) = methyl-Co(III)-[trimethylamine-specific corrinoid protein] + dimethylamine
